EC 1.5.99.13: D-proline dehydrogenase (BRENDA)
Synonyms: D-Pro dehydrogenase, D-Pro DH, D-proline dehydrogense, dye-linked D-proline dehydrogenase
BRENDA pathways: proline metabolism

Protein in Pyrobaculum islandicum: dpdh (A1RVM8) (JCM 9189) [Satomura 2002]; studied in [Tani 2008, Tani 2009]
Substrates and products in Pyrobaculum islandicum: allo-4-hydroxy-D-proline + oxidized 2,6-dichloroindophenol + H2O -> ? + reduced 2,6-dichloroindophenol (89% of the activity with D-proline) [Satomura 2002]; D-alanine + oxidized 2,6-dichloroindophenol + H2O -> pyruvate + NH3 + reduced 2,6-dichloroindophenol (26% of the activity with D-proline) [Satomura 2002]; D-arginine + oxidized 2,6-dichloroindophenol + H2O -> 2-oxo-5-guanidinopentanoate + NH3 + reduced 2,6-dichloroindophenol (10% of the activity with D-proline) [Satomura 2002]; D-aspartate + oxidized 2,6-dichloroindophenol + H2O -> oxaloacetate + NH3 + reduced 2,6-dichloroindophenol (21% of the activity with D-proline) [Satomura 2002]; D-glutamate + oxidized 2,6-dichloroindophenol + H2O -> 2-oxo-glutarate + NH3 + reduced 2,6-dichloroindophenol (23% of the activity with D-proline) [Satomura 2002]; D-histidine + oxidized 2,6-dichloroindophenol + H2O -> 3-(1H-imidazol-4-yl)-2-oxopropanoate + NH3 + reduced 2,6-dichloroindophenol (30% of the activity with D-proline) [Satomura 2002]; D-isoleucine + oxidized 2,6-dichloroindophenol + H2O -> 3-methyl-2-oxopropanoate + NH3 + reduced 2,6-dichloroindophenol (49% of the activity with D-proline) [Satomura 2002]; D-leucine + oxidized 2,6-dichloroindophenol + H2O -> 4-methyl-2-oxopentanoate + NH3 + reduced 2,6-dichloroindophenol (39% of the activity with D-proline) [Satomura 2002]; D-phenylalanine + oxidized 2,6-dichloroindophenol + H2O -> phenylpyruvate + NH3 + reduced 2,6-dichloroindophenol (28% of the activity with D-proline) [Satomura 2002]; D-proline + 2,6-dichlorophenolindophenol <=> 1-pyrroline-2-carboxylate + reduced 2,6-dichlorophenolindophenol [Satomura 2002]; D-proline + oxidized 2,6-dichloroindophenol -> DELTA1-pyrroline 2-carboxylate + reduced 2,6-dichloroindophenol (D-proline is the most preferred substrate among the D-amino acids. 2,6-Dichloroindophenol is the most preferred electron acceptor) [Satomura 2002]; D-proline + oxidized 3-(4,5-dimethylthiazol-2-yl)-2,5-diphenyltetrazolium bromide -> DELTA1-pyrroline 2-carboxylate + reduced 3-(4,5-dimethylthiazol-2-yl)-2,5-diphenyltetrazolium bromide (33% of the activity with oxidized 2,6-dichloroindophenol) [Satomura 2002]; D-proline + oxidized phenazine methosulfate -> DELTA1-pyrroline 2-carboxylate + reduced phenazine methosulfate (43% of the activity with oxidized 2,6-dichloroindophenol) [Satomura 2002]; D-serine + oxidized 2,6-dichloroindophenol + H2O -> 3-hydroxy-2-oxopropanoate + NH3 + reduced 2,6-dichloroindophenol (13% of the activity with D-proline) [Satomura 2002]
Substrates and products in Pyrobaculum islandicum: D-threonine + oxidized 2,6-dichloroindophenol + H2O -> 3-hydroxy-2-oxobutanoate + NH3 + reduced 2,6-dichloroindophenol (15% of the activity with D-proline) [Satomura 2002]; D-tryptophan + oxidized 2,6-dichloroindophenol + H2O -> 3-indole-2-oxopropanoate + NH3 + reduced 2,6-dichloroindophenol (14% of the activity with D-proline) [Satomura 2002]; D-valine + oxidized 2,6-dichloroindophenol + H2O -> 2-oxoisopentanoate + NH3 + reduced 2,6-dichloroindophenol (41% of the activity with D-proline) [Satomura 2002]; ferricyanide, NAD+, NADP+, O2, menadione (vitamin K3), benzyl viologen, horse heart cytochrome c, and methylene blue are inert as electron acceptors [Satomura 2002]; D-alanine + oxidized 2,6-dichloroindophenol + H2O -> pyruvate + NH3 + reduced 2,6-dichloroindophenol (9% of the activity with D-proline) [Tani 2008]; D-aspartate + oxidized 2,6-dichloroindophenol + H2O -> oxaloacetate + NH3 + reduced 2,6-dichloroindophenol (7% of the activity with D-proline) [Tani 2008]; D-histidine + oxidized 2,6-dichloroindophenol + H2O -> 3-(1H-imidazol-4-yl)-2-oxopropanoate + NH3 + reduced 2,6-dichloroindophenol (29% of the activity with D-proline) [Tani 2008]; D-isoleucine + oxidized 2,6-dichloroindophenol + H2O -> 3-methyl-2-oxopropanoate + NH3 + reduced 2,6-dichloroindophenol (46% of the activity with D-proline) [Tani 2008]; D-leucine + oxidized 2,6-dichloroindophenol + H2O -> 4-methyl-2-oxopentanoate + NH3 + reduced 2,6-dichloroindophenol (19% of the activity with D-proline) [Tani 2008]; D-proline + oxidized 2,6-dichloroindophenol -> DELTA1-pyrroline 2-carboxylate + reduced 2,6-dichloroindophenol [Tani 2008]; D-valine + oxidized 2,6-dichloroindophenol + H2O -> 2-oxoisopentanoate + NH3 + reduced 2,6-dichloroindophenol (18% of the activity with D-proline) [Tani 2008]; D-proline + oxidized 2,6-dichlorophenolindophenol -> DELTA1-pyrroline-2-carboxylate + reduced 2,6-dichlorophenolindophenol [Tani 2009]
Cofactors in Pyrobaculum islandicum: FAD (prosthetic group) [Satomura 2002]; FAD (flavoprotein) [Tani 2008]; FAD [Tani 2009]
KM in Pyrobaculum islandicum: 0.14 mM for 2,6-dichlorophenolindophenol (pH 8.0, 50°C) [Satomura 2002]; 4.2 mM for D-proline (pH 8.0, 50°C) [Satomura 2002]; 7.9 mM for D-proline [Tani 2008]; 0.83 mM for D-proline (carbon nanotube gel/D-Pro dehydrogenase electrode) [Tani 2009]; 1.8 mM for D-proline (Ketjen Black/D-Pro dehydrogenase electrode) [Tani 2009]; 5.2 mM for D-proline (carbon powder/D-Pro dehydrogenase electrode) [Tani 2009]; 7.9 mM for D-proline (D-Pro dehydrogenase-only electrode) [Tani 2009]
Specific activity in Pyrobaculum islandicum: 5.3 µmol/min/mg (enzyme from Pyrobaculum islandicum) [Satomura 2002]; 13.2 µmol/min/mg (recombinant enzyme) [Satomura 2002]
Localisation in Pyrobaculum islandicum: membrane (associated with) [Satomura 2002]; membrane (associated to) [Tani 2008]
Subunits in Pyrobaculum islandicum: tetramer (4 * 42000, SDS-PAGE) [Satomura 2002]; tetramer (4 * 40341, calculated from sequence) [Satomura 2002]
Molecular weight in Pyrobaculum islandicum: 40341 Da (4 * 40341, calculated from sequence) [Satomura 2002]; 42000 Da (4 * 42000, SDS-PAGE) [Satomura 2002]; 145000 Da (gel filtration) [Satomura 2002]
pH optimum in Pyrobaculum islandicum: 7.5 (D-proline dehydrogenation) [Satomura 2002]; 8 [Tani 2008]
pH range in Pyrobaculum islandicum: 6.5-8.5 (50% of maximal activity at pH 6.5 and at pH 8.5, proline dehydrogenation) [Satomura 2002]
Temperature optimum in Pyrobaculum islandicum: 70 °C (the activity is linearly increased with increasing temperature to 70°C. The highest activity is above 70°C, and the correct assay is not achieved above 70°C, because of the non-enzymatic decolorization of 2,6-dichloroindophenol) [Satomura 2002]; 50 °C (assay at) [Tani 2008]
pH stability in Pyrobaculum islandicum: 4-10 (50°C, 10 min, enzyme retains its full activity) [Satomura 2002]
Thermal stability in Pyrobaculum islandicum: 80 °C (10 min, enzyme retains its full activity) [Satomura 2002]; 100 °C (10 min, 90% loss of activity) [Satomura 2002]
Stability in Pyrobaculum islandicum: enzyme activity in the D-Pro dehydrogenase/agar immobilized electrode is retained over 90% for 80 days [Tani 2008]
Cloning in Pyrobaculum islandicum: expression in Escherichia coli [Satomura 2002]
Application in Pyrobaculum islandicum: analysis (development of a D-amino acids electrochemical sensor based on immobilization of thermostable D-proline dehydrogenase within agar gel membrane. The D-Pro DH/agar immobilized electrode is applied to determination of D-amino acids in a human urine sample) [Tani 2008]; analysis (an amperometric D-amino acid biosensor is prepared with a thermostable D-proline dehydrogenase and a carbon nanotube-ionic liquid gel) [Tani 2009]
Names used in Pyrobaculum islandicum: dye-linked D-proline dehydrogenase [Satomura 2002]; D-Pro DH [Tani 2008, Tani 2009]; D-Pro dehydrogenase [Tani 2009]; D-proline dehydrogenase [Tani 2009]

Protein in Pyrobaculum islandicum JCM 9189: dpdh (A1RVM8) (JCM 9189) [Satomura 2002]
Substrates and products in Pyrobaculum islandicum JCM 9189: allo-4-hydroxy-D-proline + oxidized 2,6-dichloroindophenol + H2O -> ? + reduced 2,6-dichloroindophenol (89% of the activity with D-proline) [Satomura 2002]; D-alanine + oxidized 2,6-dichloroindophenol + H2O -> pyruvate + NH3 + reduced 2,6-dichloroindophenol (26% of the activity with D-proline) [Satomura 2002]; D-arginine + oxidized 2,6-dichloroindophenol + H2O -> 2-oxo-5-guanidinopentanoate + NH3 + reduced 2,6-dichloroindophenol (10% of the activity with D-proline) [Satomura 2002]; D-aspartate + oxidized 2,6-dichloroindophenol + H2O -> oxaloacetate + NH3 + reduced 2,6-dichloroindophenol (21% of the activity with D-proline) [Satomura 2002]; ferricyanide, NAD+, NADP+, O2, menadione (vitamin K3), benzyl viologen, horse heart cytochrome c, and methylene blue are inert as electron acceptors [Satomura 2002]

Protein in Pyrococcus horikoshii: studied in [Sakamoto 2017]
Cloning in Pyrococcus horikoshii: expressed in Escherichia coli BL21 [Sakamoto 2017]
Purification in Pyrococcus horikoshii: recombinant His-tagged enzyme [Sakamoto 2017]
Application in Pyrococcus horikoshii: energy production (a bio-anode using L-glutamate as the fuel is constructed. To oxidize L-glutamate at the anode, glutamate dehydrogenase, derived from Pyrobaculum islandicum, and proline dehydrogenase derived from Pyrococcus horikoshii, are immobilized for a two-enzyme conjugate enzymatic and redox reaction. To achieve an efficient enzyme reaction and electron transfer, the immobilization ratio of proline dehydrogenase to glutamate dehydrogenase is controlled by varying the molar ratios of dithiobis succinimidyl undecanoate and nitrilotriacetic acid dihydrochloride) [Sakamoto 2017]
Names used in Pyrococcus horikoshii: dye-dependent proline dehydrogenase [Sakamoto 2017]; PDH [Sakamoto 2017]

References:
[Satomura 2002] Satomura, T.; Kawakami, R.; Sakuraba, H.; Ohshima, T. Dye-linked D-proline dehydrogenase from hyperthermophilic archaeon Pyrobaculum islandicum is a novel FAD-dependent amino acid dehydrogenase (2002), J. Biol. Chem., 277, 12861-12867.
[Tani 2008] Tani, Y.; Tanaka, K.; Yabutani, T.; Mishima, Y.; Sakuraba, H.; Ohshima, T.; Motonaka, J. Development of a D-amino acids electrochemical sensor based on immobilization of thermostable D-proline dehydrogenase within agar gel membrane (2008), Anal. Chim. Acta, 619, 215-220.
[Tani 2009] Tani, Y.; Itoyama, Y.; Nishi, K.; Wada, C.; Shoda, Y.; Satomura, T.; Sakuraba, H.; Ohshima, T.; Hayashi, Y.; Yabutani, T.; Motonaka, J. An amperometric D-amino acid biosensor prepared with a thermostable D-proline dehydrogenase and a carbon nanotube-ionic liquid gel (2009), Anal. Sci., 25, 919-923.
[Sakamoto 2017] Sakamoto, H.; Komatsu, T.; Yamasaki, K.; Satomura, T.; Suye, S. Design of a multi-enzyme reaction on an electrode surface for an L-glutamate biofuel anode (2017), Biotechnol. Lett., 39, 235-240 .